2-dichlorobenzene
Oncorhynchus mykiss, Comparative Toxicogenomics Database, MeSH C004726

Effects on cell and tissue processes:
- 2-dichlorobenzene results in increased cell death, in Gills, Cell Line (PMID 30825313)
